Subunit: DMRT1
Organism: Homo sapiens

Complexes listed under this subunit:
- DMRT1 x3 [PDB; PDB:4yj0]